CDK1 (Homo sapiens): relations recorded in Comparative Toxicogenomics Database
Gene-to-gene relations here were derived automatically, often by joining two papers through a shared chemical. They need not mean that one gene acts on the other.

CDK1 changes the state of AKT1 [PMID 8978681, 9228007, 9445477, 9690513, 9722592, 10377409 and 1348 more].
CDK1 controls expression of BIRC5 [PMID 16818634]; SCT [PMID 16888198].
CDK1 has its expression controlled by BIRC5 [PMID 29541389]; CAT [PMID 20673999]; CHRNA7 [PMID 35929799]; CREBBP [PMID 21080969]; CYP3A4 [PMID 33884520]; EGF; HSPA5 [PMID 16205645]; IFNA1 [PMID 20370541]; IFNA13 [PMID 20370541]; MAD2L1 [PMID 30885713]; MAPK1 [PMID 22230261]; MAPK14 [PMID 22230261]; MAPK8 [PMID 30885713]; MIR186 [PMID 30145177]; MLH1 [PMID 23296099]; NCOA1 [PMID 21080969]; NQO1 [PMID 21156818]; TP53 [PMID 16614167, 32905825]; UGT1A10 [PMID 24784839]; UGT1A9 [PMID 24784839].
CDK1 has its state changed by ABCB1 [PMID 15861398, 16537896]; ABCC1 [PMID 10850458, 12018890, 23052202]; ABCG2 [PMID 16537896, 19232821, 20839231, 37660740]; AKR1B1 [PMID 16537896, 37257577]; AKT1 [PMID 15930307, 27720946]; AQP9 [PMID 10850458, 15336539, 16968895, 19100828, 23563754, 25953102]; CDC25C [PMID 1828290, 19074854]; CDKN1A [PMID 32562082]; CSF3 [PMID 10850458, 22940758]; CYP1A1 [PMID 20929267, 23296099]; CYP1A2 [PMID 20929267, 23296099]; CYP3A4 [PMID 20929267, 23296099]; ESR1 [PMID 20839231, 31689473]; GCLC [PMID 20839231]; HIF1A [PMID 34648812]; MAPK1 [PMID 22230261]; MAPK14 [PMID 22230261]; MT1A [PMID 20839231, 22995156]; MT2A [PMID 20303360, 20839231, 21328412]; NFE2L2 [PMID 22546375]; PGR [PMID 22266097]; PTEN [PMID 22730174]; SLC11A2 [PMID 12388109, 20839231, 22562489, 28904291]; SLC22A4 [PMID 16537896, 37453608]; SLC22A5 [PMID 16537896, 37453608].
CDK1 has its state changed by SLC29A4 [PMID 16537896, 37453608]; SLC2A1 [PMID 10850458, 17064664]; SLC31A1 [PMID 21592546, 25594011]; SLC39A14 [PMID 20839231, 28904291]; SLC39A8 [PMID 20839231, 22345571, 26102734, 34822840]; SLC47A1 [PMID 20839231, 27871888]; SLC47A2 [PMID 20839231, 27871888]; SLC9A1 [PMID 16537896]; TNF [PMID 20839231, 22345571]; TP53 [PMID 16628227, 23274516, 26512780]; TRPM7 [PMID 20839231, 32080757]; TRPV5 [PMID 20839231, 23968883]; TRPV6 [PMID 20839231, 21146870, 23968883].
CDK1 is affected by (-)-citrinin [PMID 20929984, 30428381]; (-)-demecolcine [PMID 23649840]; (1S)-bornane-2,3-dione [PMID 26658076]; (20R)-protopanaxadiol [PMID 31805304]; (S)-naringenin [PMID 36235125]; 17beta-estradiol [PMID 16474171, 18310284, 19167446, 20826375, 22476901, 25210133 and 1 more]; 2,2',4,4'-Tetrabromodiphenyl ether [PMID 26988655, 31173147]; 2,3,7,8-tetrachlorodibenzodioxine [PMID 15056799, 15667827, 16714409, 17942748, 19901195, 21496263 and 4 more]; 2-(2-amino-3-methoxyphenyl)chromen-4-one [PMID 19038232, 22230261]; 2-methoxy-17beta-estradiol [PMID 23967052]; 2-methylcholine [PMID 21179406]; 4-hydroxyphenyl retinamide [PMID 16671099]; 4-phenylbutyric acid [PMID 36058351]; 5,7-dihydroxy-4'-methoxyflavone [PMID 36740148]; 5-aza-2'-deoxycytidine [PMID 19372550]; 5-azacytidine [PMID 18324645, 18720364]; 5-fluorouracil [PMID 15152939, 15205334, 15342418, 16557594, 17039268, 26272751]; 5-formyltetrahydrofolic acid [PMID 15342418]; Anthocyanins [PMID 27444805]; Arsenic [PMID 20654705, 25868784]; Arsenic Trioxide [PMID 10850458, 18088464, 19781537, 19825857, 20862710, 22730174]; Atropine [PMID 17390078]; Bisphenol A glycidylmethacrylate [PMID 20673999]; Bisphenol B [PMID 32387340]; CGP 52608 [PMID 28238834].
CDK1 is affected by Copper [PMID 20971185, 30911355]; Dasatinib [PMID 20579391]; Delta(9)-tetrahydrocannabinol [PMID 16818634, 18163980, 18454173]; Dictamnine [PMID 34861243]; Diosbulbin B [PMID 30145177]; Docetaxel [PMID 14749476, 16928825]; Enterolactone [PMID 19167446]; FR900359 [PMID 37730182]; GW 4064 [PMID 31437187]; Gamabufogenin [PMID 31610157]; Goe 6976 [PMID 17320279, 29074359]; Gold [PMID 25523186, 29705079]; KU-55933 [PMID 36526012]; LY294002 [PMID 32877639, 34677630]; Licochalcone A [PMID 30055311]; Licochalcone B [PMID 24384411, 35948134]; Longikaurin A [PMID 28801140]; MeIQx [PMID 20816883]; N(alpha)-methyl-L-tryptophan [PMID 31054353]; N-(5-\{[(5-tert-butyl-1,3-oxazol-2-yl)methyl]sulfanyl\}-1,3-thiazol-2-yl)piperidine-4-carboxamide [PMID 24102143]; N-Nitrosopyrrolidine [PMID 32234424]; N-acetyl-L-cysteine [PMID 28548367]; N-methyl-4-phenylpyridinium [PMID 16026605, 24810058]; N-methyl-N-nitrosourea [PMID 15870882]; Nicotine [PMID 35929799].
CDK1 is affected by Panduratin A [PMID 16497706]; Pentoxifylline [PMID 8463339]; PhIP [PMID 20816883]; Pirarubicin [PMID 22580740]; Resveratrol [PMID 11577002, 12392819, 15767336, 15975956, 17050787, 18089832 and 4 more]; SB 203580 [PMID 18025287, 22230261]; SB-202190 [PMID 17373649]; SR 144528 [PMID 16818634]; Selenium [PMID 11925459]; Silver [PMID 22546375]; Tomentosin [PMID 17919456]; Triptolide [PMID 12533674]; U0126 [PMID 19038232]; Vincristine [PMID 23649840]; Xanthatin [PMID 21568272, 29074359]; aconitine [PMID 32598336]; acrylamide [PMID 32763439]; afimoxifene [PMID 19901195]; aflatoxin B1 [PMID 19770486, 20106945, 31555880]; aflatoxin M1 [PMID 30928695]; all-trans-retinoic acid [PMID 16517207, 17138961, 33167477, 34742744]; alpha-naphthoflavone [PMID 22266097]; alvespimycin [PMID 24784839]; alvocidib [PMID 9427698, 9802881, 11464216, 12517783, 16905211, 20206141 and 2 more]; amifostine [PMID 16628227].
CDK1 is affected by anthra[1,9-cd]pyrazol-6(2H)-one [PMID 23212307]; antimycin A [PMID 33512557]; apigenin [PMID 11322924, 26872304]; arecoline [PMID 22108589]; arsenite(3-) [PMID 17373649, 18929588, 20083129, 31646340]; azathioprine [PMID 22623647]; baicalein [PMID 18025287]; belinostat [PMID 19606018]; benzene [PMID 15826604, 20850422]; benzo[a]pyrene [PMID 15837074, 19770486, 20064835, 20850422, 21802500, 22228805 and 1 more]; benzo[a]pyrene diol epoxide I [PMID 20382639]; beta-naphthoflavone [PMID 32858204]; bexarotene [PMID 19067706]; bicalutamide [PMID 15638997]; biphenyl-4-amine [PMID 32905825]; bis(2-chloroethyl) sulfide [PMID 25102026, 25448276]; bis(2-ethylhexyl) phthalate [PMID 31163220]; bisphenol A [PMID 16474171, 20826375, 25130739, 25181051, 27623287, 29275510 and 9 more]; bortezomib [PMID 14749476, 16928825, 19074855, 20367638]; bryostatin 1 [PMID 10516758]; butane-2,3-dione [PMID 37399938]; cadmium atom [PMID 20839231, 31646340, 35301059]; cadmium dichloride [PMID 18804290, 26385184, 26472689]; caffeine [PMID 11835680, 15975956, 19038232]; calcitriol [PMID 21592394].
CDK1 is affected by camptothecin [PMID 30885713]; cannabidiol [PMID 26504004, 30096889, 36519830]; chelator [PMID 30911355]; chlorambucil [PMID 16861886]; chromium atom [PMID 20089605]; ciglitazone [PMID 21080969]; cisplatin [PMID 20195699, 21592546, 21603599, 21858171, 32562082]; clofibrate [PMID 21080969]; clotrimazole [PMID 20724915]; cobalt dichloride [PMID 19376846]; copper(II) oxide [PMID 22077320]; copper(II) sulfate [PMID 19549813]; coumarin [PMID 35688186]; coumestrol [PMID 19167446]; crocidolite asbestos [PMID 21570478]; cucurbitacin I [PMID 24858077]; curcumin [PMID 17148446, 18299980, 19401701, 22258452]; cyclosporin A [PMID 20106945, 21632981, 25562108]; cytochalasin B [PMID 27640744]; deguelin [PMID 33512557]; deoxynivalenol [PMID 31863870, 34677630]; desloratadine [PMID 36617552]; dexamethasone [PMID 23137833]; diallyl disulfide [PMID 16691315]; diallyl trisulfide [PMID 20143254, 23754639, 34995734].
CDK1 is affected by dibutyl phthalate [PMID 36828243]; dicrotophos [PMID 28302478]; digitoxin [PMID 22037315]; dioscin [PMID 29990575]; dioxygen [PMID 26516004, 34648812]; dorsomorphin [PMID 23274516]; doxorubicin [PMID 15124910, 15141020, 15205334, 15861398, 15870702, 16036217 and 6 more]; ellagic acid [PMID 23554011]; ellipticine [PMID 16027529]; fenpyroximate [PMID 33512557]; fisetin [PMID 28181380]; folic acid [PMID 24657277]; fulvestrant [PMID 19016759, 31646340]; gamma-linolenic acid [PMID 15318936]; genistein [PMID 10601582, 11322924, 16474171, 18214933, 18847459, 19038232]; geraniol [PMID 21371438]; gingerol [PMID 28249781]; gossypin [PMID 30536456]; guggulsterone [PMID 17475222]; harmine [PMID 25751815]; hellebrigenin [PMID 24954031]; hydrogen peroxide [PMID 20044591, 21179406]; imatinib methanesulfonate [PMID 18190601, 19208803]; indirubin [PMID 15056799]; inuviscolide [PMID 17919456].
CDK1 is affected by irinotecan [PMID 15956246, 20097248]; isosilybin A [PMID 18435416]; ivermectin [PMID 32959892]; kaempferol [PMID 11322924]; leflunomide [PMID 24136188, 28988120]; leptomycin B [PMID 20803015]; lipopolysaccharide [PMID 28070326]; lucanthone [PMID 21148553]; luteolin [PMID 22926442]; luteolin 7-O-beta-D-glucoside [PMID 34165247]; lycopene [PMID 17337101]; mangiferin [PMID 20518311]; mechlorethamine [PMID 8463339]; melatonin [PMID 21108658]; metformin [PMID 29309887]; methotrexate [PMID 21678067, 24657277]; methylparaben [PMID 31745603]; microcystin-LR [PMID 26506538]; mifepristone [PMID 17545545, 17584828, 22266097]; mocetinostat [PMID 26378038]; morin [PMID 28689916]; nickel atom [PMID 25583101]; nitroprusside [PMID 14988404]; nocodazole [PMID 28412508]; ochratoxin A [PMID 20060447, 22230261, 30428381, 36058351].
CDK1 is affected by okadaic acid [PMID 21512803]; olomoucine [PMID 16628227]; omacetaxine mepesuccinate [PMID 31726078]; organotin compound [PMID 32525019]; orlistat [PMID 30667213]; osthole [PMID 31870840]; oxaliplatin [PMID 15204521, 16024531, 19735649]; paclitaxel [PMID 10516758, 18058816, 18516295, 19781537, 29309887, 34648812]; palbociclib [PMID 15542782, 22869556, 24606660]; paracetamol [PMID 22230336, 29067470, 33387578]; parathion [PMID 17390078]; perfluorononanoic acid [PMID 32588087]; perfluorooctanoic acid [PMID 26879310, 36326898]; phenethyl caffeate [PMID 16085347]; phytoestrogen [PMID 18310284]; phytosphingosine [PMID 37956922]; picoxystrobin [PMID 33512557]; picropodophyllotoxin [PMID 16166596]; piroxicam [PMID 21858171]; poly(propyleneimine) analog [PMID 16308212]; polychlorobiphenyl [PMID 16474171]; potassium bromate [PMID 20067818]; procyanidin [PMID 15827326]; progesterone [PMID 18070364]; propanal [PMID 26079696].
CDK1 is affected by propofol [PMID 24784839, 28804952]; pyrimidifen [PMID 33512557]; quercetin [PMID 14715546, 16049707, 19009557, 23727915, 35688186]; quercetin 3,4'-dimethyl ether [PMID 21229608]; quinolines [PMID 15826604]; raloxifene hydrochloride [PMID 22476901]; reactive oxygen species [PMID 25800948]; retinoid [PMID 19067706]; rigosertib [PMID 25472472]; rotenone [PMID 33512557]; seliciclib [PMID 15231455, 15317660]; silibinin [PMID 18435416, 25868784]; silicon dioxide [PMID 23806026]; silicon molecular entity [PMID 23620807]; silver(1+) nitrate [PMID 22831968]; simvastatin [PMID 17428261, 20878096, 26577051]; sirolimus [PMID 8419408, 15767555, 19016759, 19223503]; sodium arsenite [PMID 12016162, 16014739, 16338954, 16614167, 18501396, 28586017 and 5 more]; sterigmatocystin [PMID 23296099]; sulfonamide [PMID 15826604]; sulforaphane [PMID 31838189]; sulindac [PMID 16273229]; sunitinib [PMID 31533062]; tamoxifen [PMID 14699072, 15604281, 17555576]; tanespimycin [PMID 21156818, 24784839, 26504004].
CDK1 is affected by tebufenpyrad [PMID 33512557]; temozolomide [PMID 15930307, 23522185, 31758290]; terameprocol [PMID 15958646]; testosterone [PMID 21592394]; testosterone enanthate [PMID 17440010]; tetrachloromethane [PMID 36526012]; thalidomide [PMID 18720364]; thapsigargin [PMID 22378314]; thifluzamide [PMID 33512557]; thimerosal [PMID 27188386]; titanium dioxide [PMID 23825117]; triazoles [PMID 32217108]; trichostatin A [PMID 19606018, 22476901, 23770000, 24935251]; troglitazone [PMID 12595159, 19140230]; tunicamycin [PMID 22378314]; tyrphostin AG 1478 [PMID 26385184]; urethane [PMID 28818685]; vorinostat [PMID 19875160, 27188386]; wortmannin [PMID 18025287, 26385184]; xanthohumol [PMID 35229981]; zidovudine [PMID 20370541]; zoledronic acid [PMID 24714768].
CDK1 is in a complex with CCNB1 [PMID 7903056, 8070405, 10716937, 11331587, 12006500, 12124778 and 3 more]; CCNE1; CDKN1A [PMID 7624128, 7903056]; RBL2; RORA.